CG10268, CG10268 gene product from transcript CG10268-RA (Drosophila melanogaster)

Lipid-related gene in the LIPID MAPS Proteome Database (LMP009125). Gene ID 35255. UniProt Q9VIT2.

Synonyms: BcDNA:SD12705; Dmel\CG10268
Alternate names: CG10268; CG10268-PA
Map Location: 37F2-37F2
EC Number: 2.7.4.2
Catalytic Activity: ATP + (R)-5-phosphomevalonate = ADP + (R)-5- diphosphomevalonate.
Pathway: Isoprenoid biosynthesis; isopentenyl diphosphate biosynthesis via mevalonate pathway; isopentenyl diphosphate from (R)-mevalonate: step 2/3.
KEGG pathways: Peroxisome; Terpenoid backbone biosynthesis
Reactome pathways: Activation of gene expression by SREBF (SREBP)
GO function: ATP binding (IEA); phosphomevalonate kinase activity (IEA)
GO process: cholesterol biosynthetic process (IEA); isopentenyl diphosphate biosynthetic process, mevalonate pathway (IEA); isoprenoid biosynthetic process (IC)
GO component: cytoplasm (IEA)
Domains: Higher eukaryotic phosphomevalonate kinase; P-loop containing nucleoside triphosphate hydrolase